Relations of Homo sapiens trans-4-hydroxy-L-proline in Recon X, through Pathway Commons
The pairs below are inferred automatically from reactions and complexes. Any citations are for those, not for the pair itself.

trans-4-hydroxy-L-proline is produced from (3R,5S)-1-pyrroline-3-hydroxy-5-carboxylic acid [PMID 675382, 3768405, 6250440, 12514185]; 2-oxoglutarate(2-) [PMID 2543975, 3034602, 12714038]; L-proline [PMID 2543975, 3034602, 12714038].
trans-4-hydroxy-L-proline is used to produce (3R,5S)-1-pyrroline-3-hydroxy-5-carboxylic acid [PMID 675382, 3768405, 6250440, 12514185].